Hematopoietic Stem Cell Gene Therapy –Progress and Lessons Learned
Hematopoietic Stem Cell Gene Therapy –Progress and Lessons Learned. Richard A. Morgan, et al. Cell Stem Cell. 2017 Nov 2;21(5):574-590. PMC6039108, Figure 3

Double stranded break (DSB) is induced by a targeted nuclease (represented by scissors). DSB ends may or may not be resected (dashed or solid line, respectively),. The ultimate gene editing outcome (light blue boxes on the bottom) depends on several factors: the type of donor template provided (yellow box), the phase of cell cycle (light green box) and the presumed DNA repair proteins available (pink box). Gray boxes indicate the names of the repair mechanisms. It should be noted that the figure illustrates the common pathways described to date, however modification of DNA repair pathways and their utilization for gene editing purposes is an area of active research. (From left to right). A DSB with no end resection and no donor available is likely to result in insertions and deletions (indels) and lead to gene disruption via the non-homologous end joining (NHEJ) pathway. NHEJ may occur in any phase of cell cycle. Exogenously providing a double-stranded donor (dsDonor), which contains nuclease cut sites (scissors) around the gene of interest (green rectangle), may result in homology-independent targeted integration (HITI). The presence of microhomology on opposite strands of DNA around the cut site may result in gene disruption via the microhomology-mediated end joining (MMEJ) pathway. A recently reported method of gene integration, termed precise integration into target chromosome (PITCh), utilizes MMEJ machinery to integrate a gene of interest, which is provided by dsDonor with short homology arms (HA) to the DNA (HA are highlighted in orange and blue). The three pathways on the right are generally only active in S/G2 phases of cell cycle and may be used to correct a single nucleotide mutation in the DNA (represented by a red line). Exogenously providing a dsDonor with long homology arms may lead to either gene integration or gene correction via homologous recombination (HR) mechanism, depending on the length of the donor template. A new type of repair mechanism for gene correction was recently described, termed single stranded template repair (SSTR). Although resulting in the same outcome as HR-mediated gene correction, SSTR is presumed to utilize the Fanconi Anemia (FA) pathway and be RAD-51 independent.

Text mining of the figure suggests these Homo sapiens genes: PARP1, EXO1, RAD51, XRCC1, POLE, PALB2, BRCA1, LIG3, BRCA2
